Equation: (2S)-naringenin + reduced [NADPH--hemoprotein reductase] + O2 = 2-hydroxy-2,3-dihydrogenistein + oxidized [NADPH--hemoprotein reductase] + H2O + H(+)
Left side:
- (2S)-naringenin [(S)-naringenin]: CHEBI:17846; formula C15H12O5, charge 0; SMILES O=C1C[C@@H](c2ccc(O)cc2)Oc2cc(O)cc(O)c21
- reduced [NADPH--hemoprotein reductase]: GENERIC:11964; reactive part FMNH2 (CHEBI:57618)
- O2 [dioxygen]: CHEBI:15379; formula O2, charge 0; SMILES O=O
Right side:
- 2-hydroxy-2,3-dihydrogenistein: CHEBI:31080; formula C15H12O6, charge 0; SMILES O=C1c2c(O)cc(O)cc2OC(O)C1c1ccc(O)cc1
- oxidized [NADPH--hemoprotein reductase]: GENERIC:11965; reactive part FMN (CHEBI:58210)
- H2O [water]: CHEBI:15377; formula H2O, charge 0; SMILES O
- H(+) [hydron]: CHEBI:15378; formula H, charge 1; SMILES [H+]
Reaction SMILES (left to right): O=C1C[C@@H](C2=CC=C(O)C=C2)OC2=CC(O)=CC(O)=C12.CC1=C(C)C=C2C(=C1)NC1=C(NC(=O)NC1=O)N2C[C@H](O)[C@H](O)[C@H](O)COP(=O)([O-])[O-].O=O>>O=C1C2=C(C=C(O)C=C2O)OC(O)C1C1=CC=C(O)C=C1.CC1=C(C)C=C2C(=C1)/N=C1/C(=O)[N-]C(=O)N=C1N2C[C@H](O)[C@H](O)[C@H](O)COP(=O)([O-])[O-].[H]O[H].[H+]
Status: approved, chemically balanced.

Enzymes curated in Swiss-Prot (3 proteins, 3 organisms):
- Glycyrrhiza echinata (Licorice): CYP93C2 (Q9SXS3; experimental; PMID:10557230, PMID:12207646, PMID:15809082)
- Glycine max (Soybean) (Glycine hispida): IFS2 (Q9SWR5; by similarity)
- Glycyrrhiza uralensis (Chinese licorice) (Glycyrrhiza shiheziensis): CYP93C2 (G4XV71; by similarity)

Literature: PMID:12207646, PMID:10375412, PMID:2226805, PMID:3956488, PMID:15809082

Enzyme classification: EC 1.14.14.87, 2-hydroxyisoflavanone synthase
Gene Ontology function: GO:0033770 2-hydroxyisoflavanone synthase activity
Cross-references: MetaCyc RXN-1541; KEGG R07778
Rhea entry RHEA:35487.
